MNXR165352: unspecific monooxygenase

Reaction: galangin (MNXM11625) + a reduced flavin (MNXM728238) + O2 (MNXM735438) = kaempferol (MNXM1672) + an oxidized flavin (MNXM729100) + H2O (WATER)
Not balanced or not checked.
Compounds:
- galangin (MNXM11625; chebi:5262), C15H10O5, charge 0, SMILES O=C1C(O)=C(C2=CC=CC=C2)OC2=C1C(O)=CC(O)=C2
- a reduced flavin (MNXM728238; chebi:62787), C12H11N4O2*, charge 0, SMILES [*]N1C2=CC(C)=C(C)C=C2NC2=C1NC(=O)NC2=O
- O2 (MNXM735438; chebi:15379), O2, charge 0, SMILES O=O
- kaempferol (MNXM1672; chebi:58573), C15H9O6, charge -1, SMILES O=C1C([O-])=C(C2=CC=C(O)C=C2)OC2=C1C(O)=CC(O)=C2
- an oxidized flavin (MNXM729100; chebi:60531), C12H8N4O2*, charge -1, SMILES [*]N1C2=CC(C)=C(C)C=C2N=C2C(=O)[N-]C(=O)N=C21
- H2O (WATER; mnx:WATER), H2O, charge 0, SMILES [H]O[H]
EC numbers: 1.14.14.1 (unspecific monooxygenase)

The same reaction in each source database:
- MetaCyc RXN66-595: galangin + a reduced [NADPH-hemoprotein reductase] + dioxygen => kaempferol + an oxidized [NADPH-hemoprotein reductase] + H2O
